Pathway analysis
Genome-scale meta-analysis of breast cancer datasets identifies promising targets for drug development. Reem Altaf, et al. J Biol Res (Thessalon). 2021 Dec;28:5. PMC7885587, F6

Pathway analysis. Integrated gene signaling pathways involved in the progression of breast cancer. Gene signatures were mapped on KEGG pathways for signaling and metabolic reconstruction

Automatic matches of the figure's words to Homo sapiens gene names (unchecked): VEGFA, TGFB1, EGF, IGF1, TGFBR2, EGFR, ERBB2, IGF1R, ESR2, ESR1, PGR, MAP3K7, SRC, AKR1C1, PDZK1, MAP2K3, NCOA1, MTOR, RHEB, LIMK1, WNT1, WNT4, MYC, ID4
